EC 3.5.2.6: beta-lactamase (BRENDA) (part 24 of 44)
Reaction: A beta-lactam + H2O = a substituted beta-amino acid

KM (continued):
- 0.175 mM for carbenicillin; Pseudomonas putida [Docquier 2003]
- 0.175 mM for cephaloridine; Serratia fonticola [Peduzzi 1997]
- 0.175 mM for cephalothin; Serratia fonticola [Peduzzi 1997]
- 0.176 mM for ampicillin (at 25°C in 50 mM sodium phosphate (pH 7.0)); Serratia fonticola [Fonseca 2007]
- 0.177 mM for cefepime (pH 7.2, 37°C, recombinant enzyme); Aliivibrio salmonicida [Kristiansen 2015]
- 0.179 mM for nitrocefin (wild-type enzyme); Burkholderia pseudomallei [Keith 2005]
- 0.18 mM for ampicillin (wild-type, 25°C, pH 7, in presence of 1.1 mM sodium bicarbonate); plasmid pGEM-T-easy [Baurin 2009]
- 0.18 mM for benzylpenicillin (beta-lactamase III); Bacillus cereus [Conolly 1983]
- 0.18 mM for benzylpenicillin (pH 7.0, 25°C); Pseudomonas aeruginosa [Lassaux 2011]
- 0.18 mM for cefotaxime; Elizabethkingia meningoseptica [Rossolini 1998]
- 0.18 mM for cephalosporin C; Stenotrophomonas maltophilia [Crowder 1998]
- 0.18 mM for cephalothin (pH 7.0, 22°C, wild-type enzyme); plasmid pQE32Chl17 [De Wals 2009]
- 0.18 mM for Cloxacillin (mutant enzyme K232N); Burkholderia pseudomallei [Keith 2005]
- 0.18 mM for Imipenem; Aeromonas sobria [Walsh 1996]
- 0.18 mM for Imipenem (V67I mutant, 30°C, pH 6.5); Aeromonas hydrophila [Bebrone 2008]
- 0.18 mM for nitrocefin (mutant enzyme P51L); Providencia stuartii [Caporale 2004]
- 0.18 mM for ticarcillin (pH 7.5, 30°C); Pseudomonas aeruginosa [Borgianni 2011]
- 0.182 mM for cephalothin (pH and temperature not specified in the publication, wild-type enzyme); plasmid pBG66 [Brown 2009]
- 0.183 mM for ampicillin (pH 7.4, 22°C, wild-type enzyme SHV-1); synthetic construct [Drawz 2009]
- 0.183 mM for cefpirome; Pseudomonas aeruginosa [Marchiaro 2007]
- 0.184 mM for cefamandole (in 100 mM MES (pH 6.4)); Mycobacterium tuberculosis [Hugonnet 2007]
- 0.185 mM for cephalothin; Enterobacter cloacae [Mariotte-Boyer 1996]
- 0.185 mM for Imipenem (N116H/N220G mutant, 30°C, pH 6.5); Aeromonas hydrophila [Bebrone 2008]
- 0.1893 mM for nitrocefin (pH 7.5, 25°C, recombinant His-tagged mutant E164A); Klebsiella pneumoniae [Kumar 2018]
- 0.19 mM for amoxicillin (30°C, pH 7.0); Shewanella livingstonensis [Poirel 2005b]
- 0.19 mM for benzylpenicillin; Streptomyces sp. [Ogawara 1978]
- 0.19 mM for cephalothin (30°C, pH 7.0); Acinetobacter baumannii [Heritier 2005]
- 0.19 mM for cephalothin (beta-lactamases CTX-M-25); Escherichia coli [Munday 2004]
- 0.19 mM for Cloxacillin (30°C, pH 7.0); Shewanella algae [Heritier 2004]
- 0.19 mM for Oxacillin (penicillinase I); Bacillus sp. (in: Bacteria) [Sunaga 1979]
- 0.1931 mM for Oxacillin (pH 8.0, 30°C, recombinant wild-type enzyme); Mycolicibacterium smegmatis [Bansal 2017]
- 0.194 mM for Oxacillin (mutant enzyme K232N); Burkholderia pseudomallei [Keith 2005]
- 0.195 mM for cefoxitin; Mycobacterium tuberculosis [Wang 2006]
- 0.195 mM for cefoxitin (at 30°C); Mycobacterium tuberculosis [Wang 2006]
- 0.195 mM for CENTA (in 100 mM MES (pH 6.4)); Mycobacterium tuberculosis [Hugonnet 2007]
- 0.195 mM for cephalothin (pH 7.0, 30°C); Klebsiella pneumoniae [Docquier 2009]
- 0.197 mM for ampicillin; Pseudomonas aeruginosa [Juan 2008]
- 0.2 mM for cefamandole; Serratia fonticola [Peduzzi 1997]
- 0.2 mM for cefepime (more than); Pseudomonas putida [Koh 2008]
- 0.2 mM for ceftazidime; Escherichia coli [Vakulenko 1999]
- 0.2 mM for cephaloridine (mutant enzyme D120E); Serratia marcescens [Yamaguchi 2005]
- 0.2 mM for cephaloridine (mutant enzyme D120E, 1 mM Zn(NO3)2 added); Serratia marcescens [Yamaguchi 2005]
- 0.2 mM for cephalothin; Pectobacterium carotovorum [Stoczko 2008]
- 0.2 mM for Cloxacillin (mutant enzyme W154G, 25°C, pH 7, in presence of 50 mM sodium bicarbonate); plasmid pGEM-T-easy [Baurin 2009]
- 0.2 mM for Imipenem; Bacteroides fragilis [Toney 1997]
- 0.2 mM for Imipenem (mutant AmpC-A-S287N); Escherichia coli [Mammeri 2009]
- 0.2 mM for Imipenem (pH 7.2, 25°C); Achromobacter sp. sallbros1 [El Salabi 2012]
- 0.2 mM for nitrocefin (30°C, pH 7.0); Pseudomonas aeruginosa [Girlich 2004]
- 0.2 mM for Oxacillin (mutant enzyme W154G, 25°C, pH 7, in presence of 1.1 mM sodium bicarbonate); plasmid pGEM-T-easy [Baurin 2009]
- 0.2 mM for Oxacillin (penicillinase II); Bacillus sp. (in: Bacteria) [Sunaga 1979]
- 0.2 mM for Oxacillin (wild-type, 25°C, pH 7, in presence of 1.1 mM sodium bicarbonate); plasmid pGEM-T-easy [Baurin 2009]
- 0.2 mM for penicillin G; Pectobacterium carotovorum [Stoczko 2008]
- 0.2 mM for piperacillin; Stenotrophomonas maltophilia [Crowder 1998]
- 0.202 mM for cefepime (pH 7.0, 25°C); Serratia fonticola [Fonseca 2011]
- 0.206 mM for cefalotin (R276W mutant, 25°C); Escherichia coli [Perez-Llarena 2008]
- 0.206 mM for cefoxitin (25°C, pH 7.0); Pseudomonas aeruginosa [Castanheira 2004]
- 0.207 mM for ampicillin (pH 7.2, 25°C, recombinant enzyme); Escherichia coli [Makena 2015]
- 0.207 mM for cefalotin (R276G mutant, 25°C); Escherichia coli [Perez-Llarena 2008]
- 0.207 mM for cefotaxime (pH 7.4, 22°C, wild-type enzyme); plasmid pBC [Papp-Wallace 2010]
- 0.21 mM for (6R,7R)-3-[(acetyloxy)methyl]-7-[[(2E)-2-(2-amino-1,3-thiazol-4-yl)-2-(methoxyimino)acetyl]amino]-8-oxo-5-thia-1-azabicyclo[4.2.0]oct-2-ene-2-carboxylic acid (mutant enzyme S164R); Providencia stuartii [Caporale 2004]
- 0.21 mM for ampicillin (pH 7.5, 37°C); Pseudomonas aeruginosa [Santella 2011]
- 0.21 mM for ampicillin (wild type); Bacillus licheniformis [Ellerby 1990]
- 0.21 mM for benzylpenicillin (H118A mutant, 30°C, pH 6.5); Aeromonas hydrophila [Bebrone 2008]
- 0.21 mM for cefepime (D66W mutant, pH 7.4, room temperature); Escherichia coli [Leonard 2008]
- 0.21 mM for cephalothin; Escherichia coli [Vakulenko 1999]
- 0.21 mM for cephalothin (mutant enzyme W154A, 25°C, pH 7, in presence of 1.1 mM sodium bicarbonate); plasmid pGEM-T-easy [Baurin 2009]
- 0.21 mM for cephalothin (mutant enzyme W154G, 25°C, pH 7, in presence of 50 mM sodium bicarbonate); plasmid pGEM-T-easy [Baurin 2009]
- 0.21 mM for Imipenem (D120T mutant, 30°C, pH 6.5); Aeromonas hydrophila [Bebrone 2008]
- 0.215 mM for meropenem (pH 7.0, 25°C); Serratia fonticola [Fonseca 2011]
- 0.218 mM for penicillin G (lactamase ZnCo-L1, 25°C, pH 7.0); Escherichia coli [Hu 2009a]
- 0.22 mM for amoxycillin; Escherichia coli [Brun 1994]
- 0.22 mM for cefotaxime (R276C mutant, 25°C); Escherichia coli [Perez-Llarena 2008]
- 0.22 mM for cephalosporin C; Bacillus cereus [Thornewell 1992]
- 0.22 mM for Cloxacillin (mutant enzyme W154G, 25°C, pH 7, in presence of 1.1 mM sodium bicarbonate); plasmid pGEM-T-easy [Baurin 2009]
- 0.22 mM for Imipenem (V67A mutant, 30°C, pH 6.5); Aeromonas hydrophila [Bebrone 2008]
- 0.224 mM for nitrocefin (lactamase Cu-L1, 25°C, pH 7.0); Escherichia coli [Hu 2009a]
- 0.227 mM for cephalothin (pH 7.5, 25°C, recombinant His-tagged mutant E164A); Klebsiella pneumoniae [Kumar 2018]
- 0.229 mM for ampicillin (pH 7.2, 25°C, recombinant enzyme); Escherichia coli [Makena 2015]
- 0.23 mM for 3-([N-(phenylacetyl)glycyl]oxy)benzoic acid (pH 7.5, 25°C, strain P99); Enterobacter cloacae [Kumar 2004]
- 0.23 mM for ampicillin; Streptomyces sp. [Ogawara 1978]
- 0.23 mM for ampicillin (mutant enzyme W154G, 25°C, pH 7, in presence of 1.1 mM sodium bicarbonate); plasmid pGEM-T-easy [Baurin 2009]
- 0.23 mM for cefepime (D66Y mutant, pH 7.4, room temperature); Escherichia coli [Leonard 2008]
- 0.23 mM for cefotaxime; Escherichia coli [Vakulenko 1999]
- 0.23 mM for Imipenem; Aeromonas sobria [Yang 1996]
- 0.23 mM for nitrocefin (30°C, pH 7.0, plasmid-encoded, pBC3e, beta-lactamase CMY-1); Escherichia coli [Bauvois 2005]
- 0.233 mM for cefotaxime; Pseudomonas aeruginosa [Juan 2008]
- 0.233 mM for cefotaxime (VIM-13); Pseudomonas aeruginosa [Juan 2008]
- 0.24 mM for (6R,7R)-3-[(acetyloxy)methyl]-7-[formyl(hydroxy)amino]-8-oxo-5-thia-1-azabicyclo[4.2.0]oct-2-ene-2-carboxylate (pH and temperature not specified in the publication); Enterobacter cloacae [Ganta 2009]
- 0.24 mM for ampicillin (30°C, pH 7.0); Acinetobacter baumannii [Heritier 2005]
- 0.24 mM for cefepime; Escherichia coli [Vakulenko 1999]
- 0.24 mM for Oxacillin; Bacillus cereus [Klemes 1979]
- 0.242 mM for cefuroxime; Escherichia coli [Viadiu 1995]
- 0.25 mM for 2,2-dimethyl-6beta-({[5-methyl-3-(2-chlorophenyl)isoxazol-4-yl]carbonyl}amino)penam-3alpha-carboxylic acid; Streptomyces albus [Johnson 1975]
- 0.25 mM for ampicillin; Bacteroides fragilis [Toney 1997]
- 0.25 mM for ampicillin (mutant enzyme W154H, 25°C, pH 7, in presence of 1.1 mM sodium bicarbonate); plasmid pGEM-T-easy [Baurin 2009]
- 0.25 mM for benzylpenicillin; Aeromonas sobria [Walsh 1996]
- 0.25 mM for cefadroxil; Stenotrophomonas maltophilia [Crowder 1998]
- 0.25 mM for cefotaxime (30°C, pH 7.0); Pseudomonas aeruginosa [Poirel 2005a]
- 0.25 mM for cephaloridine; Pseudomonas aeruginosa [Samuelsen 2008b]
- 0.25 mM for Cloxacillin (wild-type, 25°C, pH 7, in presence of 1.1 mM sodium bicarbonate); plasmid pGEM-T-easy [Baurin 2009]
- 0.254 mM for cefazolin; Citrobacter freundii [Tajima 1980]
- 0.254 mM for cefazolin (beta-lactamase B); Staphylococcus aureus [Zygmunt 1992]
- 0.255 mM for ampicillin (beta-lactamase A); Staphylococcus aureus [Zygmunt 1992]
- 0.258 mM for ampicillin (pH 7.2, 25°C, recombinant enzyme); Escherichia coli [Makena 2015]
- 0.258 mM for cephaloridine; Enterobacter cloacae [Ross 1973]
- 0.26 mM for benzylpenicillin (30°C, pH 7.0); Shewanella livingstonensis [Poirel 2005b]
- 0.26 mM for carbencillin (pH 7.5, 37°C); [Haemophilus] ducreyi [Lawung 2001]
- 0.26 mM for carbenicillin; Streptomyces sp., Aeromonas sobria [Johnson 1975, Walsh 1996]
- 0.26 mM for cephalotin (pH 7.0, 30°C); Escherichia coli [Lejeune 2008]
- 0.26 mM for cephradine; Stenotrophomonas maltophilia [Crowder 1998]
- 0.261 mM for cephaloridine; Escherichia coli [Alba 2005]
- 0.267 mM for cefazolin (beta-lactamase C); Staphylococcus aureus [Zygmunt 1992]
- 0.268 mM for Imipenem; Citrobacter freundii [Sekiguchi 2008]
- 0.27 mM for cefaloridine (30°C, pH 7.0); Shewanella livingstonensis [Poirel 2005b]
- 0.27 mM for cephaloridine (mutant enzyme D120A); Serratia marcescens [Yamaguchi 2005]
- 0.27 mM for Cloxacillin (pH 7, 20°C); Bacillus cereus [Thornewell 1992]
- 0.278 mM for penicillin G (lactamase ZnZn-L1, 25°C, pH 7.0); Escherichia coli [Hu 2009a]
- 0.279 mM for meropenem; Mycobacterium tuberculosis [Wang 2006]
- 0.279 mM for meropenem (at 30°C); Mycobacterium tuberculosis [Wang 2006]
- 0.28 mM for cefalotin (R276H mutant, 25°C); Escherichia coli [Perez-Llarena 2008]
- 0.28 mM for ceftazidime (in 100 mM MES (pH 6.4)); Mycobacterium tuberculosis [Hugonnet 2007]
- 0.28 mM for cephalothin (30°C, pH 7.0); Pseudomonas aeruginosa [Poirel 2005a]
- 0.28 mM for meropenem (in 30 mM sodium cacodylate buffer (pH 6.5) plus 0.05 mM ZnSO4); Chryseobacterium indologenes [Perilli 2006]
- 0.28 mM for penicillin G; Klebsiella pneumoniae [Kontou 2007]
- 0.285 mM for cefotaxime; Pseudomonas aeruginosa [Juan 2008]
- 0.285 mM for cefotaxime (VIM-1); Pseudomonas aeruginosa [Juan 2008]
- 0.287 mM for Imipenem (25°C, pH 7.0); Pseudomonas aeruginosa [Castanheira 2004]
- 0.29 mM for (6R,7R)-3-[(acetyloxy)methyl]-7-amino-8-oxo-5-thia-1-azabicyclo[4.2.0]oct-2-ene-2-carboxylate (pH and temperature not specified in the publication); Enterobacter cloacae [Ganta 2009]
- 0.29 mM for 7-aminocephalosporanic acid (pH 7.5, 25°C); Enterobacter cloacae [Perumal 2008]
- 0.29 mM for cephaloridine (mutant enzyme W154G, 25°C, pH 7, in presence of 1.1 mM sodium bicarbonate); plasmid pGEM-T-easy [Baurin 2009]
- 0.29 mM for Methicillin; Streptomyces sp. [Johnson 1975]
- 0.298 mM for cefalotin (R276C mutant, 25°C); Escherichia coli [Perez-Llarena 2008]
- 0.3 mM for ampicillin; Stenotrophomonas maltophilia [Crowder 1998]
- 0.3 mM for cefuroxime (beta-lactamases CTX-M-26); Klebsiella pneumoniae [Munday 2004]
- 0.3 mM for cephalothin (penicillinase I); Bacillus sp. (in: Bacteria) [Sunaga 1979]
- 0.3 mM for Imipenem (N116H/N220G/K224Q mutant, 30°C, pH 6.5); Aeromonas hydrophila [Bebrone 2008]
- 0.3 mM for Imipenem (in 30 mM sodium cacodylate buffer (pH 6.5) plus 0.05 mM ZnSO4); Chryseobacterium indologenes [Perilli 2006]
- 0.3 mM for moxalactam; Enterobacter cloacae [Mariotte-Boyer 1996]
- 0.305 mM for ampicillin (pH 7.2, 25°C, recombinant enzyme); Escherichia coli [Makena 2015]
- 0.31 mM for Imipenem (V67D mutant, 30°C, pH 6.5); Aeromonas hydrophila [Bebrone 2008]
- 0.31 mM for Imipenem (mutant D120N, pH 7.0, 25°C); Stenotrophomonas maltophilia [Garrity 2004]
- 0.315 mM for (6R,7R)-3-[(acetyloxy)methyl]-7-(formylamino)-8-oxo-5-thia-1-azabicyclo[4.2.0]oct-2-ene-2-carboxylate (pH and temperature not specified in the publication); Enterobacter cloacae [Ganta 2009]
- 0.32 mM for 3-nitrophenyl (2S)-2-hydroxy-3-phenylpropanoate (pH not specified in the publication, temperature not specified in the publication); Enterobacter cloacae [Pelto 2010]
- 0.32 mM for carbenicillin (in 30 mM sodium cacodylate buffer (pH 6.5) plus 0.05 mM ZnSO4); Chryseobacterium indologenes [Perilli 2006]
- 0.323 mM for (6R,7R)-3-[(acetyloxy)methyl]-7-(formylamino)-8-oxo-5-thia-1-azabicyclo[4.2.0]oct-2-ene-2-carboxylate (pH and temperature not specified in the publication); Escherichia coli [Ganta 2009]
- 0.328 mM for cefotaxime; Proteus penneri [Grace 1986]
- 0.33 mM for Imipenem (D120A mutant, 30°C, pH 6.5); Aeromonas hydrophila [Bebrone 2008]
- 0.33 mM for meropenem; Aeromonas sobria [Walsh 1996]
- 0.33 mM for Oxacillin; Streptomyces albus [Johnson 1975]
- 0.335 mM for ampicillin (mutant enzyme S164R); Providencia stuartii [Caporale 2004]
- 0.337 mM for cefepime; Pseudomonas aeruginosa [Juan 2008]
- 0.34 mM for benzyl [[(2R)-2-hydroxy-3-phenylpropanoyl]oxy]carbamate (pH not specified in the publication, temperature not specified in the publication); Enterobacter cloacae [Pelto 2010]
- 0.34 mM for cefepime (VIM-1); Pseudomonas aeruginosa [Juan 2008]
- 0.34 mM for ceftazidime; Bacteroides fragilis [Toney 1997]
- 0.34 mM for Imipenem (30°C, pH 6.5, wild-type enzyme); Aeromonas hydrophila [Garau 2005]
- 0.34 mM for Imipenem (wild-type, 30°C, pH 6.5); Aeromonas hydrophila [Bebrone 2008]
- 0.34 mM for piperacillin; Pectobacterium carotovorum [Stoczko 2008]
- 0.341 mM for cefotaxime (at 30°C in 100 mM sodium phosphate buffer, pH 7.0); Klebsiella pneumoniae [Bae 2007]
- 0.343 mM for cefuroxime; Proteus penneri [Grace 1986]
- 0.343 mM for ticarcillin (30°C, pH not specified in the publication); Acinetobacter bereziniae [Bonnin 2012]
- 0.35 mM for 6-aminopenicillanic acid; Escherichia coli [Viadiu 1995]
- 0.35 mM for cefalotin (R276S mutant, 25°C); Escherichia coli [Perez-Llarena 2008]
- 0.356 mM for benzylpenicillin; Laribacter hongkongensis [Lau 2005]
- 0.356 mM for cephalothin (penicillinase II); Bacillus sp. (in: Bacteria) [Sunaga 1979]
- 0.36 mM for cefepime (pH 7.0, 30°C); Aeromonas enteropelogenes [De Luca 2010]
- 0.3647 mM for cefotaxime (pH 8.0, 30°C, recombinant wild-type enzyme); Mycolicibacterium smegmatis [Bansal 2017]
- 0.366 mM for (6R,7Z)-3-[(acetyloxy)methyl]-7-(hydroxyimino)-8-oxo-5-thia-1-azabicyclo[4.2.0]oct-2-ene-2-carboxylate (pH and temperature not specified in the publication); Enterobacter cloacae [Ganta 2009]
- 0.368 mM for cephaloridine; Proteus penneri [Grace 1986]
- 0.37 mM for benzylpenicillin (at 30°C in 100 mM sodium phosphate buffer, pH 7.0); Klebsiella pneumoniae [Bae 2007]
- 0.37 mM for Imipenem; Elizabethkingia meningoseptica [Rossolini 1998]
- 0.375 mM for piperacillin (in 30 mM sodium cacodylate buffer (pH 6.5) plus 0.05 mM ZnSO4); Chryseobacterium indologenes [Perilli 2006]
- 0.378 mM for cefuroxime (beta-lactamase A); Staphylococcus aureus [Zygmunt 1992]
- 0.38 mM for Imipenem (K226Q mutant, 30°C, pH 6.5); Aeromonas hydrophila [Bebrone 2008]
- 0.384 mM for penicillin G (mutant D120N, pH 7.0, 25°C); Stenotrophomonas maltophilia [Garrity 2004]
- 0.39 mM for aztreonam (in 0.01 M phosphate buffer (pH 7.0), at 25°C); Kluyvera ascorbata [Rodriguez 2007]
- 0.39 mM for biapenem (N116H/N220G/K224Q mutant, 30°C, pH 6.5); Aeromonas hydrophila [Bebrone 2008]
- 0.39 mM for Oxacillin (30°C, pH 7.0); Shewanella algae [Heritier 2004]
- 0.394 mM for ceftaxidime (at 30°C in 100 mM sodium phosphate buffer, pH 7.0); Klebsiella pneumoniae [Bae 2007]
- 0.395 mM for ampicillin (pH 7.0, 30°C); Klebsiella pneumoniae [Docquier 2009]
- 0.4 mM for ceftazidime (mutant AmpC-A-S287N); Escherichia coli [Mammeri 2009]
- 0.4 mM for cephalexin; Pseudomonas aeruginosa [Furth 1975]
- 0.4 mM for cephaloridine (wild-type, 25°C, pH 7, in presence of 50 mM sodium bicarbonate); plasmid pGEM-T-easy [Baurin 2009]
- 0.405 mM for amoxicillin (30°C, pH not specified in the publication); Acinetobacter bereziniae [Bonnin 2012]
- 0.414 mM for ampicillin (pH 7.5, 25°C, recombinant His-tagged mutant E162A); Klebsiella pneumoniae [Kumar 2018]
- 0.42 mM for 2,2-dimethyl-6beta-({[5-methyl-3-(2-chlorophenyl)isoxazol-4-yl]carbonyl}amino)penam-3alpha-carboxylic acid; Streptomyces sp. [Johnson 1975]
- 0.42 mM for benzylpenicillin (pH 7.0, 22°C, mutant enzyme G240H); plasmid pQE32Chl17 [De Wals 2009]
- 0.43 mM for benzylpenicillin; Morganella morganii [Fujii-Kuriyama 1977]
- 0.43 mM for cefazolin (30°C, pH 7.0, plasmid-encoded, pBC1e, beta-lactamase ACT-1); Escherichia coli [Bauvois 2005]
- 0.43 mM for cefepime; Serratia fonticola [Peduzzi 1997]
- 0.43 mM for cephaloridin (30°C, pH 7.0); Yersinia ruckeri [Mammeri 2006]
- 0.431 mM for cefepime (25°C, pH 7.0); Pseudomonas aeruginosa [Castanheira 2004]
- 0.433 mM for cefalotin (CTX-M-1 wild type, 25°C); Escherichia coli [Perez-Llarena 2008]
- 0.434 mM for cefotaxime (N116H/N220G/K224Q mutant, 30°C, pH 6.5); Aeromonas hydrophila [Bebrone 2008]
- 0.44 mM for cefpirome; Serratia fonticola [Peduzzi 1997]
- 0.45 mM for ampicillin (mutant enzyme P51L); Providencia stuartii [Caporale 2004]
- 0.45 mM for cefotaxime (T157A mutant, 30°C, pH 6.5); Aeromonas hydrophila [Bebrone 2008]
- 0.45 mM for cephaloridine (mutant enzyme W154A, 25°C, pH 7, in presence of 1.1 mM sodium bicarbonate); plasmid pGEM-T-easy [Baurin 2009]

References:
[Grace 1986] Grace, M.E.; Gregory, F.M.; Hung, P.P.; Fu, K.P. Purification and properties of a beta-lactamase from Proteus penneri (1986), J. Antibiot., 7, 938-942.
[Conolly 1983] Conolly, A.K.; Waley, S.G. Characterization of the membrane beta-lactamase in Bacillus cereus 569/H/9 (1983), Biochemistry, 22, 4647-4651.
[Tajima 1980] Tajima, M.; Takenouchi, Y.; Sugawara, S.; Inoue, M.; Mitsuhashi, S. Purification and properties of chromosomally mediated beta-lactamase from Citrobacter freundii GN7391 (1980), J. Gen. Microbiol., 121, 449-456.
[Klemes 1979] Klemes, Y.; Citri, N. Preparation and properties of an immobilized derivative of penicillinase (1979), Biotechnol. Bioeng., 21, 897-905.
[Sunaga 1979] Sunaga, T.; Akiba, T.; Horikoshi, K. Separation and properties of penicillinase of an alkalophilic Bacillus (1979), Agric. Biol. Chem., 43, 477-480.
[Ogawara 1978] Ogawara, H.; Minagawa, T.; Nishizaki, H. Property of the beta-lactamase from Streptomyces E750-3 (1978), J. Antibiot., 9, 923-925.
[Fujii-Kuriyama 1977] Fujii-Kuriyama, Y.; Yamamoto, M.; Sugawara, S. Purification and properties of beta-lactamase from Proteus morganii (1977), J. Bacteriol., 131, 726-734.
[Johnson 1975] Johnson, K.; Duez, C.; Frere, J.M.; Ghuysen, J.M. beta-Lactamases (Actinomycetes species) (1975), Methods Enzymol., 43, 687-698.
[Furth 1975] Furth, A.J. Purification and properties of a constitutive beta-lactamase from Pseudomonas aeruginosa strain Dalgleish (1975), Biochim. Biophys. Acta, 377, 431-443.
[Ross 1973] Ross, G.W.; Boulton, M.G. Purification of beta-lactamases on QAE-sephadex (1973), Biochim. Biophys. Acta, 309, 430-439.
[Vakulenko 1999] Vakulenko, S.B.; Taibi-Tronche, P.; Toth, M.; Massova, I.; Lerner, S.A.; Mobashery, S. Effects on substrate profile by mutational substitutions at position 164 and 179 of the class A TEMpUC19beta-lactamase from Escherichia coli (1999), J. Biol. Chem., 274, 23052-23060.
[Rossolini 1998] Rossolini, G.M.; Franceschini, N.; Riccio, M.L.; Mercuri, P.S.; Perilli, M.; Galleni, M.; Frere, J.M.; Amicosante,G. Characterisation and sequence of the Chryseobacterium (flavobacterium) meningosepticum carbapenemase: a new molecular class B beta-lactamase showing a broad substrate profile (1998), Biochem. J., 332, 145-152.
[Crowder 1998] Crowder, M.W.; Walsh, T.R.; Banovic, L.; Pettit, M.; Spencer, J. Overexpression, purification, and characterization of the cloned metallo-beta-lactamase L1 from Stenotrophomonas maltophilia (1998), Antimicrob. Agents Chemother., 42, 921-926.
[Peduzzi 1997] Peduzzi, J.; Farzaneh, S.; Reynaud, A.; Barthelemy, M.; Labia, R. Characterization and amino acid sequence analysis of a new oxyimino cephalosporin-hydrolysing class A beta-lactamase from Serratia fonticolc CUV (1997), Biochim. Biophys. Acta, 1341, 58-70.
[Toney 1997] Toney, J.H.; Wu, J.K.; Overbye, K.M.; Thompson, C.M.; Pompliano, D.L. High-yield expression, purification, and characterization of active, soluble Bacteroides fragilis metallo-beta-lactamase, CcrA (1997), Protein Expr. Purif., 9, 355-362.
[Mariotte-Boyer 1996] Mariotte-Boyer, S.; Nicolas-Chanoine, M.H.; Labia, R. A kinetic study of NMC-A beta-lactamase, an Ambler class A carbapenemase also hydrolysing cephamycins (1996), FEMS Microbiol. Lett., 143, 29-33.
[Yang 1996] Yang, A.; Bush, K. Biochemical characterization of the carbapenem-hydrolyzing beta-lactamse AsbM1 from Aeromonas sobria AER 14M; a member of a novel subgroup of metallo-beta-lactamases (1996), FEMS Microbiol. Lett., 137, 193-200.
[Walsh 1996] Walsh, T.R.; Gamblin, S.; Emery, D.; McGowan, A.P.; Bennett, P.M. Enzyme kinetics and biochemical analysis of ImiS, the metallo-beta-lactamase from Aeromonas sobria 163a (1996), J. Antimicrob. Chemother., 37, 423-431.
[Viadiu 1995] Viadiu, H.; Osuna, J.; Fink, A.L.; Soberon, X. A new TEM beta-lactamase double mutant with broadened specificity reveals substrate-dependent functional interactions (1995), J. Biol. Chem., 270, 781-787.
[Brun 1994] Brun, T.; Peduzzi, J.; Canica, M.M.; Gerard, P.; Nevot, P.; Barthelemy, M.; Labia, R. Characterization and amino acid sequence of IRT-4, a novel TEM-type enzyme with a decreased susceptibility to beta-lactamase inhibitors (1994), FEMS Microbiol. Lett., 120, 111-118.
[Thornewell 1992] Thornewell, J.; Waley, G. Site-directed mutagenesis and substrate-induced inactivation of beta-lactamase I (1992), Biochem. J., 288, 1045-1051.
[Zygmunt 1992] Zygmunt, D.J.; Stratton, C.W.; Kernodle, D.S. Characterization of four beta-lactamases produced by Straphylococcus aureus (1992), Antimicrob. Agents Chemother., 36, 440-445.
[Ellerby 1990] Ellerby, L.M.; Escobar, W.A.; Fink, A.L.; Mitchinson, C.; Wells, J.A. The role of lysine-234 in beta-lactamase catalysis probed by site directed mutagenesis (1990), Biochemistry, 29, 5797-5806.
[Kumar 2004] Kumar, S.; Adediran, S.A.; Nukaga, M.; Pratt, R.F. Kinetics of turnover of cefotaxime by the Enterobacter cloacae P99 and GCl beta-lactamases: two free enzyme forms of the P99 beta-lactamase detected by a combination of pre- and post-steady state kinetics (2004), Biochemistry, 43, 2664-2672.
[Garrity 2004] Garrity, J.D.; Carenbauer, A.L.; Herron, L.R.; Crowder, M.W. Metal binding Asp-120 in metallo-beta-lactamase L1 from Stenotrophomonas maltophilia plays a crucial role in catalysis (2004), J. Biol. Chem., 279, 920-927.
[Lawung 2001] Lawung, R.; Prachayasittikul, V.; Bulow, L. Purification and characterization of a beta-lactamase from Haemophilus ducreyi in Escherichia coli (2001), Protein Expr. Purif., 23, 151-158.
[Heritier 2004] Heritier, C.; Poirel, L.; Nordmann, P. Genetic and biochemical characterization of a chromosome-encoded carbapenem-hydrolyzing ambler class D beta-lactamase from Shewanella algae (2004), Antimicrob. Agents Chemother., 48, 1670-1675.
[Girlich 2004] Girlich, D.; Naas, T.; Nordmann, P. Biochemical characterization of the naturally occurring oxacillinase OXA-50 of Pseudomonas aeruginosa (2004), Antimicrob. Agents Chemother., 48, 2043-2048.
[Caporale 2004] Caporale, B.; Franceschini, N.; Perilli, M.; Segatore, B.; Rossolini, G.M.; Amicosante, G. Biochemical characterization of laboratory mutants of extended-spectrum beta-lactamase TEM-60 (2004), Antimicrob. Agents Chemother., 48, 3579-3582.
[Castanheira 2004] Castanheira, M.; Toleman, M.A.; Jones, R.N.; Schmidt, F.J.; Walsh, T.R. Molecular characterization of a beta-lactamase gene, blaGIM-1, encoding a new subclass of metallo-beta-lactamase (2004), Antimicrob. Agents Chemother., 48, 4654-4661.
[Munday 2004] Munday, C.J.; Boyd, D.A.; Brenwald, N.; Miller, M.; Andrews, J.M.; Wise, R.; Mulvey, M.R.; Hawkey, P.M. Molecular and kinetic comparison of the novel extended-spectrum beta-lactamases CTX-M-25 and CTX-M-26 (2004), Antimicrob. Agents Chemother., 48, 4829-4834.
[Keith 2005] Keith, K.E.; Oyston, P.C.; Crossett, B.; Fairweather, N.F.; Titball, R.W.; Walsh, T.R.; Brown, K.A. Functional characterization of OXA-57, a class D beta-lactamase from Burkholderia pseudomallei (2005), Antimicrob. Agents Chemother., 49, 1639-1641.
[Lau 2005] Lau, S.K.; Ho, P.L.; Li, M.W.; Tsoi, H.W.; Yung, R.W.; Woo, P.C.; Yuen, K.Y. Cloning and characterization of a chromosomal class C beta-lactamase and its regulatory gene in Laribacter hongkongensis (2005), Antimicrob. Agents Chemother., 49, 1957-1964.
[Poirel 2005a] Poirel, L.; Brinas, L.; Verlinde, A.; Ide, L.; Nordmann, P. BEL-1, a novel clavulanic acid-inhibited extended-spectrum beta-lactamase, and the class 1 integron In120 in Pseudomonas aeruginosa (2005), Antimicrob. Agents Chemother., 49, 3743-3748.
[Heritier 2005] Heritier, C.; Poirel, L.; Fournier, P.E.; Claverie, J.M.; Raoult, D.; Nordmann, P. Characterization of the naturally occurring oxacillinase of Acinetobacter baumannii (2005), Antimicrob. Agents Chemother., 49, 4174-4179.
[Bauvois 2005] Bauvois, C.; Ibuka, A.S.; Celso, A.; Alba, J.; Ishii, Y.; Frere, J.M.; Galleni, M. Kinetic properties of four plasmid-mediated AmpC beta-lactamases (2005), Antimicrob. Agents Chemother., 49, 4240-4246.
[Alba 2005] Alba, J.; Ishii, Y.; Thomson, K.; Moland, E.S.; Yamaguchi, K. Kinetics study of KPC-3, a plasmid-encoded class A carbapenem-hydrolyzing beta-lactamase (2005), Antimicrob. Agents Chemother., 49, 4760-4762.
[Wang 2006] Wang, F.; Cassidy, C.; Sacchettini, J.C. Crystal structure and activity studies of the Mycobacterium tuberculosis beta-lactamase reveal its critical role in resistance to beta-lactam antibiotics (2006), Antimicrob. Agents Chemother., 50, 2762-2771.
[Mammeri 2006] Mammeri, H.; Poirel, L.; Nazik, H.; Nordmann, P. Cloning and functional characterization of the ambler class C beta-lactamase of Yersinia ruckeri (2006), FEMS Microbiol. Lett., 257, 57-62.
[Poirel 2005b] Poirel, L.; Heritier, C.; Nordmann, P. Genetic and biochemical characterization of the chromosome-encoded class B beta-lactamases from Shewanella livingstonensis (SLB-1) and Shewanella frigidimarina (SFB-1) (2005), J. Antimicrob. Chemother., 55, 680-685.
[Yamaguchi 2005] Yamaguchi, Y.; Kuroki, T.; Yasuzawa, H.; Higashi, T.; Jin, W.; Kawanami, A.; Yamagata, Y.; Arakawa, Y.; Goto, M.; Kurosaki, H. Probing the role of Asp-120(81) of metallo-beta-lactamase (IMP-1) by site-directed mutagenesis, kinetic studies, and X-ray crystallography (2005), J. Biol. Chem., 280, 20824-20832.
[Garau 2005] Garau, G.; Bebrone, C.; Anne, C.; Galleni, M.; Frere, J.M.; Dideberg, O. A metallo-beta-lactamase enzyme in action: crystal structures of the monozinc carbapenemase CphA and its complex with biapenem (2005), J. Mol. Biol., 345, 785-795.
[Docquier 2003] Docquier, J.D.; Riccio, M.L.; Mugnaioli, C.; Luzzaro, F.; Endimiani, A.; Toniolo, A.; Amicosante, G.; Rossolini, G.M. IMP-12, a new plasmid-encoded metallo-beta-lactamase from a Pseudomonas putida clinical isolate. (2003), Antimicrob. Agents Chemother., 47, 1522-1528.
[Perilli 2006] Perilli, M.; Caporale, B.; Celenza, G.; Pellegrini, C.; Docquier, J.D.; Mezzatesta, M.; Rossolini, G.M.; Stefani, S.; Amicosante, G. Identification and characterization of a new metallo-beta-lactamase, IND-5, from a clinical isolate of Chryseobacterium indologenes (2006), Antimicrob. Agents Chemother., 51, 2988-2990.
[Fonseca 2007] Fonseca, F.; Sarmento, A.C.; Henriques, I.; Samyn, B.; van Beeumen, J.; Domingues,P.; Domingues, M.R.; Saavedra, M.J.; and Correia, A. Biochemical characterization of SFC-1, a class A carbapenem-hydrolyzing beta-lactamase (2007), Antimicrob. Agents Chemother., 51, 4512-4514.
[Marchiaro 2007] Marchiaro, P.; Tomatis, P.E.; Mussi, M.A.; Pasteran, F.; Viale, A.M; Limansky, A.S.; Vila, A.J. Biochemical characterization of metallo-beta-lactamase VIM-11 from a Pseudomonas aeruginosa clinical strain (2007), Antimicrob. Agents Chemother., 52, 2250-2252.
[Hugonnet 2007] Hugonnet, J.E.; Blanchard, J.S. Irreversible inhibition of the Mycobacterium tuberculosis beta-lactamase by clavulanate (2007), Biochemistry, 46, 11998-12004.
[Kontou 2007] Kontou, M.; Pournaras, S.; Kristo, I.; Ikonomidis, A.; Maniatis, A.N.; Stathopoulos, C. Molecular cloning and biochemical characterization of VIM-12, a novel hybrid VIM-1/VIM-2 metallo-beta-lactamase from a Klebsiella pneumoniae clinical isolate, reveal atypical substrate specificity (2007), Biochemistry, 46, 13170-13178.
[Bae 2007] Bae, I.K.; Lee, Y-N.; Jeong, S.H.; Hong, S.G.; Lee, J.H.; Lee, S.H.; Kim, H.J.; Youn, H. Genetic and biochemical characterization of GES-5, an extended-spectrum class A beta-lactamase from Klebsiella pneumoniae (2007), Diagn. Microbiol. Infect. Dis., 58, 465-468.
[Rodriguez 2007] Rodriguez, M.M.; Power, P.; Bauvois, C.; Di Conza, J.; Ayala, J.A.; Galleni, M.; Gutkind, G. Characterisation of KLUA-9, a beta-lactamase from extended-spectrum cephalosporin-susceptible Kluyvera ascorbata, and genetic organisation of blaKLUA-9 (2007), Int. J. Antimicrob. Agents, 29, 332-337.
[Juan 2008] Juan, C.; Beceiro, A.; Gutiérrez, O.; Albertí, S.; Garau, M.; Pérez, J.L.; Bou, G.; Oliver, A. Characterization of the new metallo-beta-lactamase VIM-13 and its integron-borne gene from a Pseudomonas aeruginosa clinical isolate in Spain (2008), Antimicrob. Agents Chemother., 52, 3589-3596.
[Koh 2008] Koh, T.H.; Yamaguchi, K.; Ishii, Y. Characterisation of the metallo-beta-lactamase VIM-6 and its genetic support (2008), Int. J. Antimicrob. Agents, 32, 446-449.
[Stoczko 2008] Stoczko, M.; Frere, J.; Rossolini, G.M.; Docquier, J. Functional diversity among metallo-beta -lactamases: characterization of the CAR-1 enzyme of Erwinia carotovora (2008), Antimicrob. Agents Chemother., 52, 2473-2479.
[Samuelsen 2008b] Samuelsen, O.; Castanheira, M.; Walsh, T.R.; Spencer, J. Kinetic characterization of VIM-7, a divergent member of the VIM metallo-beta -lactamase family (2008), Antimicrob. Agents Chemother., 52, 2905-2908.
[Sekiguchi 2008] Sekiguchi, J.; Morita, K.; Kitao, T.; Watanabe, N.; Okazaki, M.; Miyoshi-Akiyama, T.; Kanamori, M.; Kirikae, T. KHM-1, a novel plasmid-mediated metallo-beta -lactamase from a Citrobacter freundii clinical isolate (2008), Antimicrob. Agents Chemother., 52, 4194-4197.
[Mammeri 2009] Mammeri, H.; Galleni, M.; Nordmann, P. Role of the Ser-287-Asn replacement in the hydrolysis spectrum extension of AmpC beta -lactamases in Escherichia coli (2009), Antimicrob. Agents Chemother., 53, 323-326.
[Leonard 2008] Leonard, D.A.; Hujer, A.M.; Smith, B.A.; Schneider, K.D.; Bethel, C.R.; Hujer, K.M.; Bonomo, R.A. The role of OXA-1 beta -lactamase Asp66 in the stabilization of the active-site carbamate group and in substrate turnover (2008), Biochem. J., 410, 455-462.
[Bebrone 2008] Bebrone, C.; Anne, C.; Kerff, F.; Garau, G.; De Vriendt, K.; Lantin, R.; Devreese, B.; Van Beeumen, J.; Dideberg, O.; Frere, J.; Galleni, M. Mutational analysis of the zinc- and substrate-binding sites in the CphA metallo-beta -lactamase from Aeromonas hydrophila (2008), Biochem. J., 414, 151-159.
[Lejeune 2008] Lejeune, A.; Pain, R.H.; Charlier, P.; Frere, J.; Matagne, A. TEM-1 beta -lactamase folds in a nonhierarchical manner with transient non-native interactions involving the C-terminal region (2008), Biochemistry, 47, 1186-1193.
[Hu 2009a] Hu, Z.; Spadafora, L.J.; Hajdin, C.E.; Bennett, B.; Crowder, M.W. Structure and mechanism of copper- and nickel-substituted analogues of metallo-beta -lactamase L1 (2009), Biochemistry, 48, 2981-2989.
[Perumal 2008] Perumal, S.K.; Adediran, S.A.; Pratt, R.F. beta -Ketophosphonates as beta -lactamase inhibitors: Intramolecular cooperativity between the hydrophobic subsites of a class D beta -lactamase (2008), Bioorg. Med. Chem., 16, 6987-6994.
[Perez-Llarena 2008] Perez-Llarena, F.J.; Cartelle, M.; Mallo, S.; Beceiro, A.; Perez, A.; Villanueva, R.; Romero, A.; Bonnet, R.; Bou, G. Structure-function studies of arginine at position 276 in CTX-M beta -lactamases (2008), J. Antimicrob. Chemother., 61, 792-797.
[De Luca 2010] De Luca, F.; Giraud-Morin, C.; Rossolini, G.M.; Docquier, J.D.; Fosse, T. Genetic and biochemical characterization of TRU-1, the endogenous class C beta-lactamase from Aeromonas enteropelogenes (2010), Antimicrob. Agents Chemother., 54, 1547-1554.
[Papp-Wallace 2010] Papp-Wallace, K.M.; Taracila, M.; Hornick, J.M.; Hujer, A.M.; Hujer, K.M.; Distler, A.M.; Endimiani, A.; Bonomo, R.A. Substrate selectivity and a novel role in inhibitor discrimination by residue 237 in the KPC-2 beta-lactamase (2010), Antimicrob. Agents Chemother., 54, 2867-2877.
[Baurin 2009] Baurin, S.; Vercheval, L.; Bouillenne, F.; Falzone, C.; Brans, A.; Jacquamet, L.; Ferrer, J.L.; Sauvage, E.; Dehareng, D.; Frere, J.M.; Charlier, P.; Galleni, M.; Kerff, F. Critical role of tryptophan 154 for the activity and stability of class D beta-lactamases (2009), Biochemistry, 48, 11252-11263.
[Drawz 2009] Drawz, S.M.; Bethel, C.R.; Hujer, K.M.; Hurless, K.N.; Distler, A.M.; Caselli, E.; Prati, F.; Bonomo, R.A. The role of a second-shell residue in modifying substrate and inhibitor interactions in the SHV beta-lactamase: a study of ambler position Asn276 (2009), Biochemistry, 48, 4557-4566.
[Ganta 2009] Ganta, S.R.; Perumal, S.; Pagadala, S.R.; Samuelsen, O.; Spencer, J.; Pratt, R.F.; Buynak, J.D. Approaches to the simultaneous inactivation of metallo- and serine-beta-lactamases (2009), Bioorg. Med. Chem. Lett., 19, 1618-1622.
[Docquier 2009] Docquier, J.D.; Calderone, V.; De Luca, F.; Benvenuti, M.; Giuliani, F.; Bellucci, L.; Tafi, A.; Nordmann, P.; Botta, M.; Rossolini, G.M.; Mangani, S. Crystal structure of the OXA-48 beta-lactamase reveals mechanistic diversity among class D carbapenemases (2009), Chem. Biol., 16, 540-547.
[Brown 2009] Brown, N.G.; Shanker, S.; Prasad, B.V.; Palzkill, T. Structural and biochemical evidence that a TEM-1 beta-lactamase N170G active site mutant acts via substrate-assisted catalysis (2009), J. Biol. Chem., 284, 33703-33712.
[De Wals 2009] De Wals, P.Y.; Doucet, N.; Pelletier, J.N. High tolerance to simultaneous active-site mutations in TEM-1 beta-lactamase: Distinct mutational paths provide more generalized beta-lactam recognition (2009), Protein Sci., 18, 147-160.
[Lassaux 2011] Lassaux, P.; Traore, D.A.; Loisel, E.; Favier, A.; Docquier, J.D.; Sohier, J.S.; Laurent, C.; Bebrone, C.; Frere, J.M.; Ferrer, J.L.; Galleni, M. Biochemical and structural characterization of the subclass B1 metallo-beta-lactamase VIM-4 (2011), Antimicrob. Agents Chemother., 55, 1248-1255.
[Borgianni 2011] Borgianni, L.; Prandi, S.; Salden, L.; Santella, G.; Hanson, N.D.; Rossolini, G.M.; Docquier, J.D. Genetic context and biochemical characterization of the IMP-18 metallo-beta-lactamase identified in a Pseudomonas aeruginosa isolate from the United States (2011), Antimicrob. Agents Chemother., 55, 140-145.
[Santella 2011] Santella, G.; Docquier, J.D.; Gutkind, G.; Rossolini, G.M.; Radice, M. Purification and biochemical characterization of IMP-13 metallo-beta-lactamase (2011), Antimicrob. Agents Chemother., 55, 399-401.
[Fonseca 2011] Fonseca, F.; Arthur, C.J.; Bromley, E.H.; Samyn, B.; Moerman, P.; Saavedra, M.J.; Correia, A.; Spencer, J. Biochemical characterization of Sfh-I, a subclass B2 metallo-beta-lactamase from Serratia fonticola UTAD54 (2011), Antimicrob. Agents Chemother., 55, 5392-5395.
[El Salabi 2012] El Salabi, A.; Borra, P.S.; Toleman, M.A.; Samuelsen, O.; Walsh, T.R. Genetic and biochemical characterization of a novel metallo-beta-lactamase, TMB-1, from an Achromobacter xylosoxidans strain isolated in Tripoli, Libya (2012), Antimicrob. Agents Chemother., 56, 2241-2245.
[Bonnin 2012] Bonnin, R.A.; Ocampo-Sosa, A.A.; Poirel, L.; Guet-Revillet, H.; Nordmann, P. Biochemical and genetic characterization of carbapenem-hydrolyzing beta-lactamase OXA-229 from Acinetobacter bereziniae (2012), Antimicrob. Agents Chemother., 56, 3923-3927.
[Pelto 2010] Pelto, R.B.; Pratt, R.F. Serendipitous discovery of alpha-hydroxyalkyl esters as beta-lactamase substrates (2010), Biochemistry, 49, 10496-10506.
[Makena 2015] Makena, A.; Brem, J.; Pfeffer, I.; Geffen, R.E.; Wilkins, S.E.; Tarhonskaya, H.; Flashman, E.; Phee, L.M.; Wareham, D.W.; Schofield, C.J. Biochemical characterization of New Delhi metallo-beta-lactamase variants reveals differences in protein stability (2015), J. Antimicrob. Chemother., 70, 463-469.
[Kristiansen 2015] Kristiansen, A.; Grgic, M.; Altermark, B.; Leiros, I. Properties and distribution of a metallo-beta-lactamase (ALI-1) from the fish pathogen Aliivibrio salmonicida LFI1238 (2015), J. Antimicrob. Chemother., 70, 766-772.
[Kumar 2018] Kumar, G.; Biswal, S.; Nathan, S.; Ghosh, A.S. Glutamate residues at positions 162 and 164 influence the beta-lactamase activity of SHV-14 obtained from Klebsiella pneumoniae (2018), FEMS Microbiol. Lett., 365, fnx259 .
[Bansal 2017] Bansal, A.; Kar, D.; Pandey, S.D.; Matcha, A.; Kumar, N.G.; Nathan, S.; Ghosh, A.S. A tyrosine residue along with a glutamic acid of the omega-like loop governs the beta-lactamase activity of MSMEG_4455 in Mycobacterium smegmatis (2017), Protein J., 36, 220-227 .